Fbxw10 mouse PMID:31400758
GO-CAM causal activity model. Organism: Mus musculus.

Activities:
1. activity of Fbxw10 [mutant phenotype: PMID 31400758]
   occurs in: liver [PMID 31400758]
   is causally upstream of or within response to wounding [mutant phenotype: PMID 31400758]

2. activity of Fbxw10 [mutant phenotype: PMID 31400758]
   occurs in: liver [PMID 31400758]
   is causally upstream of or within inflammatory response [mutant phenotype: PMID 31400758]

3. activity of Fbxw10 [mutant phenotype: PMID 31400758]
   is causally upstream of or within tissue regeneration [mutant phenotype: PMID 31400758]

Gene products: Fbxw10